Relations of Homo sapiens DENND3 in PhosphoSitePlus, through Pathway Commons

DENND3 has its phosphorylation controlled by ULK1 [PMID 20937701, 21718402, 22115753, 22617229, 23147242, 23295650 and 8 more]; ULK2 [PMID 22115753, 22617229, 23749302, 24719451, 25925668, 27251275].